C5x-C8y:*-*:C2x+C8y+O5x-C8x+C8y+O1a; C5x-C8y:*-*:C2y+C8y+O5x-C8y+C8y+O1a
KEGG reaction class RC01745 (atom-type changes at the reaction centre, the different atoms and the matched atoms)

Substrate-product pairs:
1,4-Dihydroxy-2-naphthoate / 2-Carboxy-1,4-naphthoquinone
3,5-Dihydroxy-1,4-naphthoquinone / Naphthalene-1,2,4,8-tetrol
Rifamycin / Rifamycin S
2-Phytyl-1,4-naphthoquinone / Demethylphylloquinol
Demethyl-desacetyl-rifamycin S / 27-O-Demethyl-25-O-desacetylrifamycin SV

Reactions:
Demethyl-desacetyl-rifamycin S <=> 27-O-Demethyl-25-O-desacetylrifamycin SV (R06996)
Rifamycin <=> Rifamycin S (R06999)
2-Phytyl-1,4-naphthoquinone + NADPH + H+ <=> Demethylphylloquinol + NADP+ (R11061)
2 Naphthalene-1,2,4,8-tetrol + Oxygen <=> 2 3,5-Dihydroxy-1,4-naphthoquinone + 2 H2O (R11496)
1,4-Dihydroxy-2-naphthoate <=> 2-Carboxy-1,4-naphthoquinone (R12254)

Pathways:
Ubiquinone and other terpenoid-quinone biosynthesis (rn00130)
Biosynthesis of ansamycins (rn01051)
Metabolic pathways (rn01100)
Biosynthesis of secondary metabolites (rn01110)
Biosynthesis of cofactors (rn01240)

Orthologs:
demethylphylloquinone reductase [EC:1.6.5.12] (K17872)
